Kinetic measurements of one enzymatic reaction
Hyoscyamus niger: primary-amine oxidase (EC 1.4.3.21). Source: Diamine Oxidase from Cultured Roots of Hyoscyamus niger: Its Function in Tropane Alkaloid Biosynthesis (PMID 16667438).
  - forward direction; tissue root; rate law Michaelis-Menten; pH 7.4, 37 °C; Km(Putrescine) 0.00285 ± 0.00037 M, Vmax 8.27e-11 ± 4.4e-12 katal
Lathyrus cicera: diamine oxidase (EC 1.4.3.22). Source: Inactivation of copper-containing amine oxidases by turnover products (PMID 14686927).
  - forward direction; rate law Michaelis-Menten; pH 7.2, 25 °C; kcat 262 s^-1, kcat/Km(Putrescine) 9.7e+05 M^-1 s^-1
Lens culinaris: diamine oxidase (EC 1.4.3.22). Source: Inhibition of lentil copper/TPQ amine oxidase by the mechanism-based inhibitor derived from tyramine (PMID 15134347).
  - forward direction; tissue seedling; pH 7, 37 °C; Km(Putrescine) 0.00024 ± 2e-05 M, kcat/Km(Putrescine) 6.46e+05 M^-1 s^-1, kcat 155.2 ± 12 s^-1
  - forward direction; tissue seedling; inhibited by Tyramine; rate law Inhibition; pH 7, 37 °C; concentration(Tyramine) 0 to 0.01 M, concentration(unknown compound) 7e-09 M, Ki(Tyramine) 0.023 M, rate const. 0.001033 s^-1
Nicotiana tabacum: primary-amine oxidase (EC 1.4.3.21), MPO1 (A4GZ88). Source: Cloning and characterization of a Nicotiana tabacum methylputrescine oxidase transcript (PMID 17174363).
  - forward direction; tissue root; rate law Michaelis-Menten; recombinant; pH 7.4, 37 °C; Vmax 1.11e-08 ± 2.2e-09 katal, Km(Putrescine) 0.00076 ± 0.00016 M
Nicotiana tabacum: primary-amine oxidase (EC 1.4.3.21), MPO1 (A4GZ88). Source: Molecular cloning of N-methylputrescine oxidase from tobacco (PMID 17283012).
  - forward direction; tissue root; recombinant; pH 7.4, 37 °C; concentration(Putrescine) 0 to 0.002 M, Km(Putrescine) 0.000247 ± 4.2e-05 M, Vmax 9.02e-07 ± 2.4e-08 katal g^-1
Pisum sativum: primary-amine oxidase (EC 1.4.3.21), Q43077. Source: Diamine Oxidase from Cultured Roots of Hyoscyamus niger: Its Function in Tropane Alkaloid Biosynthesis (PMID 16667438).
  - forward direction; tissue epicotyl; rate law Michaelis-Menten; pH 7.4, 37 °C; Km(Putrescine) 0.00032 ± 3e-05 M, concentration(Putrescine) 0 to 0.002 M, Vmax 9.73e-11 ± 2.2e-12 katal
Pisum sativum: diamine oxidase (EC 1.4.3.22).
  - forward direction; rate law Noncompetitive inhibition; pH 7, 30 °C; Ki(Diethylenetriamine) 1e-05 M
  - forward direction; rate law Competitive inhibition; pH 7, 30 °C; Ki(Bis(3-aminopropyl)amine) 0.004 M
Sus scrofa: diamine oxidase (EC 1.4.3.22), AOC1 (Q9TRC7). Source: Diamine Oxidase from Cultured Roots of Hyoscyamus niger: Its Function in Tropane Alkaloid Biosynthesis (PMID 16667438).
  - forward direction; tissue kidney; rate law Michaelis-Menten; pH 7.4, 37 °C; Vmax 2.19e-11 ± 3e-13 katal, Km(Putrescine) 0.00031 ± 2e-05 M, concentration(Putrescine) 0 to 0.002 M

Reaction: H2O + O2 + Putrescine <-> NH3 + H2O2 + 4-Aminobutanal (SABIO-RK)